Curated chemical-gene interactions, Comparative Toxicogenomics Database
Organism: Mus musculus

Effects on cell and tissue processes:
- the compound results in increased cell death, in 3T3-L1 Cells (PMID 28625492)

Compound: mansonone E (MeSH C496164)
